rno-miR-221-5p
Rattus norvegicus, miRTarBase

Content: experimentally tested microRNA to target interactions; genes are those of the organism named

Repressed targets with strong evidence (1):
- Icam1 (intercellular adhesion molecule 1): Luciferase reporter assay, qRT-PCR; PMID 26062554
